Enriched target genes of the TFs TCF7, RUNX1, STAT3, and SOX4 in the MAPK signaling pathway
An integrated global regulatory network of hematopoietic precursor cell self-renewal and differentiation. Yanan You, et al. Integr Biol (Camb). 2018 Jul 16;10(7):390-405. PMC6047913, F6

Enriched target genes of the TFs TCF7, RUNX1, STAT3, and SOX4 in the MAPK signaling pathway. Data were analyzed using the KEGG Pathway feature of the Database for Annotation, Visualization, and Integrated Discovery (DAVID) (accessed at https://david.ncifcrf.gov/). Red asterisks indicate genes that are targets of at least one of four TFs including TCF7, RUNX1, STAT3, and SOX4.

Possible Homo sapiens genes, matched automatically to the figure's text: DAO, MPI, MOS, FLNA, JUN, DAXX, MKKS, CD14, TAB2, ECSIT, MPL, NF1, FAS
